Spotlight on pyroptosis: role in pathogenesis and therapeutic potential of ocular diseases
Spotlight on pyroptosis: role in pathogenesis and therapeutic potential of ocular diseases. Meini Chen, et al. J Neuroinflammation. 2022;19:183. PMC9281180, F5

Molecular signaling pathway of pyroptosis in glaucoma. A Elevated IOP results in the inhibition of hypoxia-induced mitophagy. As dysfunctional and fragmented mitochondria accumulate, the subsequent oxidative stress promotion induces NLRP3 activation. B Elevated IOP triggers pannexin and connexin hemichannels, induces ATP efflux, and promotes the ATP/P2X7R/Ca2+ influx pathway to activate the NLRP1/NLRP3/AIM2 inflammasome. C Retinal ischemic reperfusion injury triggers the release of high-mobility group box 1 (HMGB1) in the retina, which binds to TLR4, promotes the activation of caspase-8, subsequently regulating the activation of NLRP3 via NF-κB pathway. D CASP8-HIF-1α signaling is an upstream regulator of NLRP3/NLRP12/NLRC4 in high IOP-induced retinal ischemic injury and may initiate pyroptosis. E AMP-activated protein kinase (AMPK) activates NF-κB signaling and induces NLRP3 inflammasome assembly. F Elevated glutamate binds to the glutamate receptors on RGCs, causing a large influx of Ca2+ and mitochondrial dysfunction, thus triggering NLRP3 inflammasome activation. G Ocular hypertension drives astrocytes or Müller cells to release ATP to activate microglial cells via the ATP/P2X7R/NLRP3 pathway, which contributes to RGC death. H PM2.5, triggers oxidative stress, which activates NLRP3-mediated pyroptosis in trabecular meshwork cells and results in ocular hypertension

Automatic matches of the figure's words to Mus musculus gene names (unchecked): Hif1a, Hmgb1, Tlr4
